Gluconeogenesis in Mycoplasma mobile (strain ATCC 43663 / 163K / NCTC 11711) (Mesomycoplasma mobile)

Class: Carbohydrate biosynthesis

Member: Glucose-6-phosphate isomerase, gene pgi (MMOB5540), UniProt Q6KH90, EC 5.3.1.9
  alpha-D-glucose 6-phosphate = beta-D-fructose 6-phosphate [RHEA:11816]
  Location: Cytoplasm
  Evidence for the pathway: by sequence model
Member: Triosephosphate isomerase, gene tpiA (MMOB4190), UniProt Q6KHM5, EC 5.3.1.1
  D-glyceraldehyde 3-phosphate = dihydroxyacetone phosphate [RHEA:18585]
  Location: Cytoplasm
  Function: Involved in the gluconeogenesis. Catalyzes stereospecifically the conversion of dihydroxyacetone phosphate (DHAP) to D-glyceraldehyde-3-phosphate (G3P).
  Evidence for the pathway: by sequence model
